Organism: Prochlorococcus marinus (strain MIT 9211)

Member: Elongation factor P, gene efp (P9211_00261), UniProt A9B9I2
  Location: Cytoplasm
  Function: Involved in peptide bond synthesis. Stimulates efficient translation and peptide-bond synthesis on native or reconstituted 70S ribosomes in vitro. Probably functions indirectly by altering the affinity of the ribosome for aminoacyl-tRNA, thus increasing their reactivity as acceptors for peptidyl transferase.
  Evidence for the pathway: by sequence model

Pathway: polypeptide chain elongation (protein biosynthesis) in Prochlorococcus marinus (strain MIT 9211).
